A human signalling or metabolic network element (an asterisk marks a variant)

[Definition]
NS3 -> CASP8

[Steps]
1. NS3 activates CASP8.

[Perturbants]
* K22273 (NS3)  NS3; HCV serine protease NS3

[Genes]
* CASP8; caspase 8 (GeneID 841)

The network described above: HCV NS3 to crosstalk between extrinsic and intrinsic apoptotic pathways
KEGG network element N00526, Homo sapiens
Type: Pathogen

[Network maps]
* Apoptosis (nt06524)
* Hepatocellular carcinoma (nt06263)
* Hepatitis C virus (HCV) (nt06163)

[Pathways]
* Hepatitis C (hsa05160)

[Diseases]
* Hepatocellular carcinoma (H00048)

[References]
* Fischer R et al. Hepatitis C virus infection and apoptosis. World J Gastroenterol 13:4865-72 (2007) doi:10.3748/wjg.v13.i36.4865
* Prikhod'ko EA et al. The NS3 protein of hepatitis C virus induces caspase-8-mediated apoptosis independent of its protease or helicase activities. Virology 329:53-67 (2004) doi:10.1016/j.virol.2004.08.012
* Lim EJ et al. Enhanced apoptosis in post-liver transplant hepatitis C: effects of virus and immunosuppressants. World J Gastroenterol 18:2172-9 (2012) doi:10.3748/wjg.v18.i18.2172
